Heme degradation in Homo sapiens
Subsystem of Recon3D, a genome-scale metabolic model of Homo sapiens. It holds 4 reactions and 5 genes.

1. Bilirubin Di-Glucuronide Production (BIDGLCURr)
   Bilirubin monoglucuronide + UDP-D-glucuronate → Bilirubin beta-diglucuronide + UDP  (endoplasmic reticulum)
   Genes: UGT1A8

2. Heme oxygenase 1 (HOXG), EC 1.14.99.3
   5 H+ + 3 Nicotinamide adenine dinucleotide phosphate - reduced + 3 O2 + Protoheme → Biliverdin cytosol + Carbon monoxide + Fe2+ + 3 H2O + 3 Nicotinamide adenine dinucleotide phosphate  (cytosol)
   Genes: HMOX1 or HMOX2

3. Nad(p)h biliverdin reductase (BILIRED), EC 1.3.1.24
   Biliverdin cytosol + H+ + Nicotinamide adenine dinucleotide phosphate - reduced → Bilirubin cytosol + Nicotinamide adenine dinucleotide phosphate  (cytosol)
   Genes: BLVRB or BLVRA

4. UDP-Glucuronosyltransferase 1-10 Precursor, Cytosol (UGT1A10c)
   Bilirubin cytosol + UDP-D-glucuronate ⇌ Bilirubin monoglucuronide + UDP  (cytosol)